A compound

## Properties
* Formula: C9H15N2O5SR

## Reactions
* 4-(gamma-L-Glutamylamino)butanoyl-[acp] + Reduced FMN + Oxygen <=> this compound + FMN + H2O (R08908, EC 1.14.14.13)
* this compound + Ribostamycin <=> Acyl-carrier protein + gamma-L-Glutamyl-butirosin B (R08909, EC 2.3.2.19)

## Pathways
* Neomycin, kanamycin and gentamicin biosynthesis (map00524)
* Biosynthesis of secondary metabolites (map01110)

This compound is 4-(gamma-L-Glutamylamino)-(2S)-2-hydroxybutanoyl-[acp].
KEGG compound C18009
Also called: gamma-L-Glutamyl-4-amino-2-hydroxybutyryl-[acp]; gamma-L-Glutamyl-4-amino-2-hydroxybutyryl-[acyl carrier protein]; gamma-L-Glutamyl-4-amino-2-hydroxybutyryl-ACP

## Cross-references
* PubChem: 96024229
* ChEBI: 81454
